Candidate Homo sapiens genes, from OCR of the figure and alias matching: TGFB2, SMAD3, IGFBP5, STAT2

Caption: Pathway of GC degeneration (by Figdraw, an online drawing tool)
Paper: TGFB2/IGFBP5 activated by transcription factors STAT2 and SMAD3 initiate granulosa cell degeneration and cause follicular atresia in chickens. Wenhui Zhang, et al. Poult Sci. 2025 Nov;104(11). PMC12433518, F5
Pathway figure: TGFB2/IGFBP5 activated by transcription factors STAT2 and SMAD3 initiate granulosa cell degeneration and cause follicular atresia in chickens
